Relations of Homo sapiens SPINT1 in Comparative Toxicogenomics Database, through Pathway Commons
This database curates links between chemicals and genes. Its gene-to-gene pairs are inferred by rule, often only because both genes are linked to the same chemical, so the cited papers may not show a direct effect.

SPINT1 has its expression controlled by FGF2 [PMID 37664457]; NOG [PMID 27188386]; PPARA [PMID 19710929].
SPINT1 has its state changed by ABCC1 [PMID 12018890, 23052202, 26598702]; AQP9 [PMID 15336539, 16968895, 19100828, 23563754, 25953102, 26598702]; CSF3 [PMID 22940758, 26598702]; SLC2A1 [PMID 17064664, 26598702].
SPINT1 is affected by 2,3,7,8-tetrachlorodibenzodioxine [PMID 17035482, 19933214, 20819909, 23152189, 26290441, 32109520]; 3-Nitrobenzanthrone [PMID 34036453]; Arsenic Trioxide [PMID 26598702]; Delta(9)-tetrahydrocannabinol [PMID 29691375]; Selenium [PMID 19244175]; all-trans-retinoic acid [PMID 21934132]; aristolochic acid A [PMID 33212167]; benzo[a]pyrene [PMID 27901495]; bis(2-ethylhexyl) phthalate [PMID 31163220]; butan-1-ol [PMID 29432896]; cisplatin [PMID 27594783]; dorsomorphin [PMID 27188386]; doxorubicin [PMID 30031762]; hydralazine [PMID 17183730]; pirinixic acid [PMID 19710929]; silicon dioxide [PMID 25895662]; sulforaphane [PMID 31838189]; sunitinib [PMID 31533062]; trichostatin A [PMID 24935251]; triclosan [PMID 30510588]; tris(2-butoxyethyl) phosphate [PMID 29024780]; valproic acid [PMID 17183730, 23179753, 26272509, 27188386, 29154799].